OptFlux repository model iCyp752: D-Alanine metabolism
Organism: an organism that the file does not name
2 reactions and 2 genes.
The model file names no subsystems; reactions are grouped by the subsystem or pathway that their identifiers have in BiGG, VMH, KEGG or MetaCyc, so a group may be only a fragment of its pathway.

reaction | equation | compartment | EC | gene rule | PMID
L-Alanine racemase | L-Alanine <-> D-Alanine | cytosol | 5.1.1.1 | PCC8801_0897 | -
D-AlanineD-Alanine ligase (ADP-forming) | 2 D-Alanine + ATP <-> H+ + ADP + Phosphate + Ala-Ala | cytosol | 6.3.2.4 | PCC8801_3354 | -

Genes: PCC8801_0897, PCC8801_3354